MICA: innate immunity interactions
Curated in InnateDB. Organism: Homo sapiens.

- STAT3 physically associates with MICA promoter (physical association; MICA DNA). chromatin immunoprecipitation assay, B cell, multiple myeloma cell line, PMID 23686482